GC/MS-based 13C metabolic flux analysis resolves the parallel and cyclic photomixotrophic metabolism of Synechocystis sp. PCC 6803 and selected deletion mutants including the Entner-Doudoroff and phosphoketolase pathways
GC/MS-based 13C metabolic flux analysis resolves the parallel and cyclic photomixotrophic metabolism of Synechocystis sp. PCC 6803 and selected deletion mutants including the Entner-Doudoroff and phosphoketolase pathways. Dennis Schulze, et al. Microb Cell Fact. 2022;21:69. PMC9034593, F1

Carbon core metabolic network of Synechocystis 6803 for the co-utilization of glucose and CO2 under photomixotrophic conditions. The network comprises the Calvin-Bassham-Benson (CBB) cycle, the Emden-Meyerhof-Parnas (EMP) pathway (including the PGI shunt), the Entner-Doudoroff (ED) pathway (including the ED shunt), the oxidative pentose phosphate (OPP) pathway (including the OPP shunt), the phosphoketolase (PK) pathway, the TCA cycle, and anabolic routes. Abbreviations:, glucose 6-phosphate (G6P), fructose 6-phosphate (F6P), dihydroxyacetone phosphate (DHAP), glyceraldehyde 3-phosphate (GAP), 3-phosphoglycerate (3PG), phosphoenolpyruvate (PEP), pyruvate (PYR), acetyl-CoA (AcCoA), isocitrate (ICI), 2-oxoglutarate (2OG), succinate semialdehyde (SucA), succinate (SUC), fumarate (FUM), malate (MAL), oxaloacetate (OAA), 6-phosphogluconate (6PG), 2-keto-3-deoxy-6-phosphogluconate (KDPG), ribose 5-phosphate (Ri5P), ribulose 5-phosphate (Ru5P), xylose 5-phosphate (X5P), sedoheptulose 7-phosphate (S7P), erythrose 4-phosphate (E4P), extracellular carbon dioxide (CO2_EX), intracellular carbon dioxide (CO2). The reaction numbers refer to the biochemical network, used for flux estimation (Additional file : Table S9). Anabolic fluxes into biomass (X) are given as vx
